game prot

Organism: Plasmodium falciparum 3D7
Source: Malaria Parasite Metabolic Pathways (MPMP)

Proteins in the map:
- PF3D7_0109100: LCCL domain-containing protein
- PF3D7_1250100: osmiophilic body protein g377
- PF3D7_1455800: LCCL domain-containing protein
- PF3D7_1451600: LCCL domain-containing protein
- PF3D7_1346800: 6-cysteine protein p47
- PF3D7_0513700: secreted ookinete protein, putative 6-cysteine protein
- PF3D7_1475500: LCCL domain-containing protein
- PF3D7_1426500: ABC transporter G family member 2
- PF3D7_1420900: mannose-1-phosphate guanyltransferase, putative
- PF3D7_1407000: LCCL domain-containing protein
- PF3D7_0103800
- PF3D7_0417000: conserved Plasmodium protein, unknown function
- PF3D7_1128300: ATP-dependent 6-phosphofructokinase
- PF3D7_1466800: noc3 domain-containing protein, putative
- PF3D7_0723200: conserved Plasmodium protein, unknown function
- PF3D7_1021900: PHAX domain-containing protein
- PF3D7_0704400: phosphoinositide-binding protein, putative
- PF3D7_1017400: phosphomannomutase
- PF3D7_1367600: ribosome biogenesis protein MRT4, putative
- PF3D7_1472900: dihydroorotase, putative
- PF3D7_1218800: secreted ookinete protein, putative
- PF3D7_0314000
- PF3D7_1116900: conserved Plasmodium protein, unknown function
- PF3D7_0806200: dpy-19-like c-mannosyltransferase
- PF3D7_0513000: conserved Plasmodium protein, unknown function
- PF3D7_1123300: RING zinc finger protein, putative
- PF3D7_0207600: serine repeat antigen 5
- PF3D7_1113300: UDP-galactose transporter, putative, UGT
- PF3D7_1016900: early transcribed membrane protein 10.3, UIS4
- PF3D7_0825900: conserved Plasmodium protein, unknown function
- PF3D7_1414500: atypical protein kinase, ABC-1 family, putative
- PF3D7_1012500: phosphoglucomutase, putative
- PF3D7_0323800
- PF3D7_1401800: choline kinase
- PF3D7_0719200: NIMA related kinase 4
- PF3D7_1474900: trailer hitch homolog, putative
- PF3D7_1110700: actin-like protein, putative
- PF3D7_0922900: 3-oxoacyl-[acyl-carrier-protein] reductase
- PF3D7_1206100
- PF3D7_0310300: phosphoglycerate mutase, putative
- PF3D7_0905400
- PF3D7_1034100: conserved Plasmodium protein, unknown function
- PF3D7_0921900: conserved Plasmodium protein, unknown function
- PF3D7_1451800: sortilin
- PF3D7_1033200
- PF3D7_0306400: FAD-dependent glycerol-3-phosphate dehydrogenase, putative
- PF3D7_0730200: AP-4 complex subunit beta, putative
- PF3D7_0621100: conserved Plasmodium protein, unknown function
- PF3D7_1435300: glutamate synthase [NADH], putative
- PF3D7_0105200: RAP01
- PF3D7_1136300: tudor staphylococcal nuclease
- PF3D7_0618600: rhomboid protease ROM10
- PF3D7_1323500
- PF3D7_1446500: Nup313
- PF3D7_0314200
- PF3D7_1220000
- PF3D7_0320800: ATP-dependent RNA helicase DDX6
- PF3D7_0608800: ornithine aminotransferase
- PF3D7_0819900: U6 snRNA-associated Sm-like protein LSm3, putative
- PF3D7_1251000: Hsp20-like chaperone, putative
- PF3D7_0808200: plasmepsin X
- PF3D7_0314700
- PF3D7_1442900
- PF3D7_1014000: GDP-L-fucose synthase
- PF3D7_1024800: exported protein 3
- PF3D7_1349600: conserved Plasmodium protein, unknown function
- PF3D7_0515600: gamete egress protein gep
- PF3D7_1425700: vacuolar er assembly factor vma12, putative
- PF3D7_0606800: VFT protein
- PF3D7_1403700: translocation associated membrane protein, putative
- PF3D7_1232100: 60 kDa chaperonin
- PF3D7_1419800: glutathione reductase
- PF3D7_0409000: conserved Plasmodium protein, unknown function
- PF3D7_0802000: glutamate dehydrogenase, putative
- PF3D7_0411100
- PF3D7_0816600: chaperone protein ClpB1
- PF3D7_1474000: probable protein, unknown function
- PF3D7_1113400: ubiquitin domain-containing protein DSK2, putative
- PF3D7_0528900
- PF3D7_1460400: ubiquitin carboxyl-terminal hydrolase isozyme L3
- PF3D7_1435700
- PF3D7_0501200
- PF3D7_1356600: regulator of chromosome condensation, putative
- PF3D7_1416400: conserved Plasmodium protein, unknown function
- PF3D7_1118200
- PF3D7_0317700: CPSF (cleavage and polyadenylation specific factor), subunit A, putative
- PF3D7_1236900: conserved Plasmodium protein, unknown function
- PF3D7_0911200: conserved Plasmodium protein, unknown function
- PF3D7_0914500: conserved Plasmodium protein, unknown function
- PF3D7_0731600: acyl-CoA synthetase
- PF3D7_1027300: peroxiredoxin merozoite capping protein 1
- PF3D7_1333800: swelling-induced anion-selective channel
- PF3D7_1037100: pyruvate kinase 2, pyrkii
- PF3D7_1118900: conserved Plasmodium protein, unknown function
- PF3D7_0906400
- PF3D7_0316300: inorganic pyrophosphatase
- PF3D7_1409800: CUGBP Elav-like family member 2
- PF3D7_0516400
- PF3D7_1111900: Josephin domain-containing protein, putative
- PF3D7_1342800
- PF3D7_0206000: DNA repair protein RAD2, putative
- PF3D7_1302000: EMP1-trafficking protein
- PF3D7_0729900
- PF3D7_0708300: EKC/KEOPS complex subunit BUD32
- PF3D7_1247800: dipeptidyl aminopeptidase 2
- PF3D7_1209200: U6 snRNA-associated Sm-like protein LSm7, putative
- PF3D7_0517600
- PF3D7_1219100: clathrin heavy chain, putative
- PF3D7_1320800: dihydrolipoyllysine-residue succinyltransferase component of 2-oxoglutarate dehydrogenase complex
- PF3D7_1372100
- PF3D7_1419200: thioredoxin-like protein, putative
- PF3D7_1457300: conserved Plasmodium protein, unknown function
- PF3D7_1139500: AAA family ATPase, putative
- PF3D7_0303000: N-ethylmaleimide-sensitive fusion protein
- PF3D7_1361800: glideosome-associated connector
- PF3D7_0514600: ribose-5-phosphate isomerase
- PF3D7_1024300
- PF3D7_1330000: pith domain-containing protein, putative
- PF3D7_1417900: cleavage and polyadenylation specificity factor subunit 4, putative
- PF3D7_1343800: vps13 domain-containing protein, putative
- PF3D7_1248600: conserved Plasmodium protein, unknown function
- PF3D7_0811600
- PF3D7_1450300
- PF3D7_1253000: gametocyte exported protein 1 gametocyte erythrocyte cytosolic protein
- PF3D7_0626700: ATPase, putative
- PF3D7_1347700: ethanolamine-phosphate cytidylyltransferase
- PF3D7_0508200: longevity-assurance (LAG1) protein, putative
- PF3D7_0517300: serine/arginine-rich splicing factor 1
- PF3D7_1346000: dynactin subunit 2, putative
- PF3D7_0928000: COX6b cytochrome c oxidase subunit 6B, putative
- PF3D7_1002400: transformer-2 protein homolog beta, putative
- PF3D7_1134000: PfHsp70-3
- PF3D7_0828900: conserved Plasmodium protein, unknown function
- PF3D7_1369400: conserved Plasmodium protein, unknown function
- PF3D7_0519500
- PF3D7_1145400: dynamin-like protein
- PF3D7_0828800: GPI-anchored micronemal antigen
- PF3D7_0215000: acyl-CoA synthetase
- PF3D7_0322400
- PF3D7_1410700: conserved Plasmodium protein, unknown function
- PF3D7_0810000: acyl-CoA binding protein, putative
- PF3D7_0716800: eukaryotic translation initiation factor 3 subunit I, putative
- PF3D7_1022500
- PF3D7_0605900: elongation of fatty acids protein, putative
- PF3D7_0306500: Cytochrome c oxidase subunit 6C, putative
- PF3D7_0821000: conserved Plasmodium protein, unknown function
- PF3D7_0912900: 26S proteasome regulatory subunit RPN8, putative
- PF3D7_0402300
- PF3D7_1123400: eukaryotic peptide chain release factor GTP-binding subunit, putative, erf3
- PF3D7_1329100: myosin F
- PF3D7_0502400: ring-stage membrane protein 1 merozoite surface protein 8
